Organism: Zea mays
Source: GreenCells
Tissue: root

Published markers (2):
- Zm00001d018211: ZmACO35; https://doi.org/10.1016/j.cj.2022.02.004
- Zm00001d052136: ZmACO20; https://doi.org/10.1016/j.cj.2022.02.004

Cell type: Companion cells, root
